MNXR203027: reaction in the MetaNetX namespace

Reaction: NADH (MNXM10) + H(+) (MNXM1) + myo-inosose-5 (MNXM62747) = myo-inositol (MNXM1105941) + NAD(+) (MNXM8)
Mass and charge balanced.

The same reaction in each source database:
- Rhea 79419: myo-inositol + NAD(+) = myo-inosose-5 + NADH + H(+)
